RBCK1
Organism: Homo sapiens
Modification: ubiquitination
Protein name: RanBP-type and C3HC4-type zinc finger-containing protein 1

Substrates and sites (the sources may list a subunit or partner of the modifying enzyme):
1. GLYR1: Lys338 [SIGNOR; PMID 25278611]; Lys495 [SIGNOR; PMID 25278611]; Lys505 [SIGNOR; PMID 25278611]; Lys535 [SIGNOR; PMID 25278611]